Regulon: TPP regulon
Species: Staphylococcus epidermidis ATCC 12228
Database: RegPrecise 3
Biological process: Thiamine biosynthesis
Effector: Thiamine pyrophosphate
Regulator family: RF00059
Regulog: TPP - Staphylococcaceae
Regulator type: RNA regulatory element
Size: 14 genes in 5 operons
Method: comparative genomics reconstruction; positions are relative to the first gene's start codon

Regulated operons:
- thiY. Element: CTAGTATCACTAGGG... at -159 (score 67.3). Genes: thiY (SE0251): Hydroxymethylpyrimidine ABC transporter, substrate-binding component.
- ykoE-ykoD-ykoC. Element: TTGAACGCACTAGGG... at -188 (score 69.7). Genes: ykoE (SE0775): Substrate-specific component YkoE of thiamin-regulated ECF transporter for HydroxyMethylPyrimidine; ykoD (SE0774): Duplicated ATPase component YkoD of energizing module of thiamin-regulated ECF transporter for HydroxyMethylPyrimidine; ykoC (SE0773): Transmembrane component YkoC of energizing module of thiamin-regulated ECF transporter for HydroxyMethylPyrimidine.
- oarX. Element: TTATATGCACTAGGG... at -195 (score 81). Genes: oarX (SE0324): Thiamin-related 3-oxoacyl-[acyl-carrier protein] reductase OarX.
- tenA-thiD-thiM-thiE. Element: TATTTGCTACTAGGG... at -171 (score 85.1). Genes: tenA (SE1693): 4-amino-5-aminomethyl-2-methylpyrimidine hydrolase TenA; thiD (SE1692): Phosphomethylpyrimidine kinase (EC 2.7.4.7); thiM (SE1691): Hydroxyethylthiazole kinase (EC 2.7.1.50); thiE (SE1690): Thiamin-phosphate pyrophosphorylase (EC 2.5.1.3).
- thiE-thiO-thiS-thiG-thiF. Element: TTAACCACTGGAAGT... at -295 (score 86.9). Genes: thiE (SE2057): Thiamin-phosphate pyrophosphorylase (EC 2.5.1.3); thiO (SE2058): Glycine oxidase ThiO (EC 1.4.3.19); thiS (SE2059): Sulfur carrier protein ThiS; thiG (SE2060): Thiazole synthase; thiF (SE2061): Sulfur carrier protein adenylyltransferase ThiF.
